SORCS2 (Homo sapiens): relations recorded in Comparative Toxicogenomics Database
Pathway Commons computed the links between genes from records about chemicals. Many just mean that two genes share a chemical or a treatment in the cited papers.

SORCS2 has its expression controlled by NOG [PMID 27188386]; TGFB1 [PMID 30165855].
SORCS2 is affected by 17beta-estradiol [PMID 30165855]; Aflatoxin B2 alpha [PMID 30157460]; Arsenic [PMID 25304211]; CGP 52608 [PMID 28238834]; aflatoxin B1 [PMID 22100608, 30157460, 32234424]; all-trans-retinoic acid [PMID 23724009]; aristolochic acid A [PMID 33212167]; benzo[a]pyrene [PMID 20713471, 21871943, 22228805, 27901495, 30157460]; benzo[e]pyrene [PMID 30157460]; bisphenol A [PMID 31601247]; butane-2,3-dione [PMID 30710127]; cyclosporin A [PMID 27989131]; dorsomorphin [PMID 27188386]; ethyl methanesulfonate [PMID 23649840]; formaldehyde [PMID 23649840]; fulvestrant [PMID 31601247]; hydrogen peroxide [PMID 20044591]; iron dichloride [PMID 35984750]; lead(0) [PMID 28903495]; methapyrilene [PMID 30157460]; methyl methanesulfonate [PMID 23649840]; methylmercury chloride [PMID 28001369]; panobinostat [PMID 26272509, 27188386]; pentane-2,3-dione [PMID 30710127]; phenylmercury acetate [PMID 26272509, 27188386].
SORCS2 is affected by sulforaphane [PMID 31838189]; sunitinib [PMID 31533062]; testosterone [PMID 33359661]; trichostatin A [PMID 24935251, 26272509, 27188386]; triclosan [PMID 30510588]; urethane [PMID 28818685]; valproic acid [PMID 23179753, 24383497, 25979313, 27188386, 28001369, 29154799]; vorinostat [PMID 27188386].
SORCS2 is in a complex with RORA.